MB21D1: innate immunity interactions
Curated in InnateDB. Organism: Homo sapiens.

Complex of 3 interactors (physical association). anti tag coimmunoprecipitation, epithelial cell, embryonic kidney cell line, PMID 26046437
IFI16 interacts with MB21D1 (physical association). anti bait coimmunoprecipitation, fibroblast, foreskin fibroblast cell line, PMID 25831530
PQBP1 physically interacts with MB21D1 (physical interaction). anti tag coimmunoprecipitation, monocyte, peripheral blood, PMID 26046437